ADP ribosylation factors functions in the secretory pathway

Organism: Plasmodium falciparum 3D7
Source: Malaria Parasite Metabolic Pathways (MPMP)

Proteins in the map:
- AP1: PF3D7_0730200 (AP-4 complex subunit beta, putative)
- ARF1: PF3D7_0708000 (cytoskeleton associated protein, putative); PF3D7_1359800 (ADP-ribosylation factor, putative)
- ARF3: PF3D7_1442000 (ADP-ribosylation factor, putative)
- ARF4: PF3D7_1020900 (ADP-ribosylation factor 1)
- ARF5: PF3D7_0920500 (ADP-ribosylation factor, putative)
- ARL1: PF3D7_1034700 (ADP-ribosylation factor, putative)
- ATGL (EC 3.1.1.4): PF3D7_0924000 (patatin-like phospholipase, putative)
- BIG2: PF3D7_1442900 (sec7 domain-containing protein arfgef, putative)
- CERT: PF3D7_1131800 (oxysterol-binding protein, putative)
- FAPP2: PF3D7_0205800 (PH domain-containing protein, putative); PF3D7_1361500 (ph domain-containing protein, putative)
- GBF1: PF3D7_1442900 (sec7 domain-containing protein arfgef, putative)
- GGA: PF3D7_1034700 (ADP-ribosylation factor, putative)
- PtdIns4K (EC 2.7.1.67): PF3D7_0311300 (phosphatidylinositol 3- and 4-kinase, putative); PF3D7_0419900 (phosphatidylinositol 4-kinase, putative); PF3D7_0509800 (phosphatidylinositol 4-kinase beta)
- Sar1: PF3D7_0416800 (small GTP-binding protein sar1)
- Sec12: PF3D7_1116400 (guanine nucleotide-exchange factor SEC12)

Category: Physiology > Intracellular traffic
